# S-adenosyl-L-methionine:6-demethylmitomycin-B 6-O-methyltransferase
KEGG reaction R11192

Equation:
S-Adenosyl-L-methionine + 7-Demethylmitomycin B <=> S-Adenosyl-L-homocysteine + Mitomycin B

Compounds:
  S-Adenosyl-L-methionine (C00019, C15H22N6O5S)
  S-Adenosyl-L-homocysteine (C00021, C14H20N6O5S)
  Mitomycin B (C21162, C15H17N3O6)
  7-Demethylmitomycin B (C21164, C15H17N3O6)

Substrate-product pairs:
  S-Adenosyl-L-methionine / S-Adenosyl-L-homocysteine (RC00003)
  Mitomycin B / 7-Demethylmitomycin B (RC01895)

Enzymes:
  mitomycin 6-O-methyltransferase (EC 2.1.1.316)

Cross-references:
  RHEA: 45103
